Estradiol
Mammalia, Comparative Toxicogenomics Database, MeSH D004958

Estradiol results in increased activity of protein:
- GPER1 (PMID 21984484)
